Caption: (A) Sequences of PDI and Eug1p from yeast and thioredoxin from E. coli surrounding the active site CXXC motifs (boxed). A section of the a and a′ domains of PDI and Eug1p is compared, and the location of the predicted secondary structure features is indicated by β2 (second β-sheet structure) and α2 (second α-helix structure). Residues that are found in a majority of the sequences are underlined. (B) Reaction cycle for oxidation of nascent polypeptide (ProteinSH/SH) catalyzed by PDI. The putative involvement of GSSG in the oxidation cycle is indicated. The upper SH group of PDI (PDI SH) indicates the NH2-proximal cysteine residue of the CXXC motif. This is the more reactive residue and will engage in the formation of mixed disulfides with the substrate, here shown only for the protein substrate although a similar reaction pathway exists for GSSG reduction. PDISH indicates the more COOH-proximal cysteine residue, which is involved in the formation of the internally oxidized form of PDI. In mutant forms of PDI lacking the COOH-proximal cysteine, oxidation of substrate protein can occur, albeit inefficiently, by reduction of a mixed disulfide between glutathione and the PDI NH2-proximal cysteine residue. (C) Isomerization reaction in which the NH2-proximal cysteine residue of the CXXC motif attacks a wrongly formed disulfide of a substrate protein. The formation of mixed intermediate I allows a free SH group of the substrate to form an alternative SS bond. Importantly, the more COOH-proximal cysteine residue does not participate in this reaction cycle.
Paper: Active Site Mutations in Yeast Protein Disulfide Isomerase Cause Dithiothreitol Sensitivity and a Reduced Rate of Protein Folding in the Endoplasmic Reticulum . Bjørn Holst, et al. J Cell Biol. 1997 Sep 22;138(6):1229-1238. PMC2132551, F1
Pathway figure: Sequences of PDI and Eug1p from yeast and thioredoxin from E
